Target: histone H3 associated protein kinase
Class: enzyme
Family: Haspin family
Genes: human HASPIN; mouse Haspin

Ligands:
SGI-1776 (inhibitor, inhibition; pIC50 7.5; human; PMID 22924342)